ATP-binding cassette, sub-family B (MDR/TAP), member 1 (Multidrug resistance protein 1, ABCB1, UniProt P08183)

Organism: Homo sapiens
EC: 3.6.3.44

Function:
Energy-dependent efflux pump responsible for decreased drug accumulation in multidrug-resistant cells

Reactions it takes part in:
Venlafaxine => ATP-binding cassette, sub-family B (MDR/TAP), member 1
O-Desmethylvenlafaxine => ATP-binding cassette, sub-family B (MDR/TAP), member 1
ATP-binding cassette, sub-family B (MDR/TAP), member 1 => Sodium-dependent noradrenaline transporter + Sodium-dependent serotonin transporter